# SNTG2
Organism: Homo sapiens

Complexes listed under this subunit:
syntrophin complex: SNTG1, SNTG2 [Compleat; PMID 10747910]